Organism: Brucella suis (strain ATCC 23445 / NCTC 10510)

Sub-pathway: heme A from heme O
Step 1 of 1: Heme A synthase, gene ctaA (BSUIS_A0824), UniProt B0CLB4, EC 1.17.99.9
  Fe(II)-heme o + 2 A + H2O => Fe(II)-heme a + 2 AH2 [RHEA:63388]
  Cofactors: heme b
  Location: Cell membrane; Multi-pass membrane protein
  Evidence for the pathway: by sequence model

Pathway: heme A biosynthesis (porphyrin-containing compound metabolism) in Brucella suis (strain ATCC 23445 / NCTC 10510).
